Organism: Homo sapiens
Source: miRTarBase
Content: experimentally tested microRNA to target interactions; genes are those of the organism named

Weak evidence from HITS-CLIP, PMID 19536157 (11):
- C19orf47 (chromosome 19 open reading frame 47)
- CAMKV (CaM kinase like vesicle associated)
- CCDC59 (coiled-coil domain containing 59)
- CDIPT (CDP-diacylglycerol--inositol 3-phosphatidyltransferase)
- DMRT2 (doublesex and mab-3 related transcription factor 2)
- FGG (fibrinogen gamma chain)
- LRSAM1 (leucine rich repeat and sterile alpha motif containing 1)
- LTBP2 (latent transforming growth factor beta binding protein 2)
- NECAB3 (N-terminal EF-hand calcium binding protein 3)
- TRIM67 (tripartite motif containing 67)
- ZNF394 (zinc finger protein 394)

Weak evidence from HITS-CLIP, PMID 21572407 (1):
LIX1L

Weak evidence from HITS-CLIP, PMID 23313552 (23):
- AKAP6 (A-kinase anchoring protein 6)
- CORO7 (coronin 7)
- CRCP (CGRP receptor component)
- CYP27C1 (cytochrome P450 family 27 subfamily C member 1)
- DCAF7 (DDB1 and CUL4 associated factor 7)
- DIPK2B (divergent protein kinase domain 2B)
- FKBP14 (FKBP prolyl isomerase 14)
- FLYWCH2 (FLYWCH family member 2)
- H2BC11 (H2B clustered histone 11)
- IGF1R (insulin like growth factor 1 receptor)
- IYD (iodotyrosine deiodinase)
- KBTBD6 (kelch repeat and BTB domain containing 6)
- LSG1 (large 60S subunit nuclear export GTPase 1)
- MAP4K2 (mitogen-activated protein kinase kinase kinase kinase 2)
- NIP7 (nucleolar pre-rRNA processing protein NIP7)
- RBM23 (RNA binding motif protein 23)
- SMIM12 (small integral membrane protein 12)
- STK4 (serine/threonine kinase 4)
- SUSD1 (sushi domain containing 1)
- TNRC6B (trinucleotide repeat containing adaptor 6B)
- TVP23C (trans-golgi network vesicle protein 23 homolog C)
- TYRO3 (TYRO3 protein tyrosine kinase)
- ZNF70 (zinc finger protein 70)

Weak evidence from HITS-CLIP, PMID 23706177 (2):
- BLOC1S3 (biogenesis of lysosomal organelles complex 1 subunit 3)
- NUP205 (nucleoporin 205)

Weak evidence from HITS-CLIP, PMID 23824327 (137):
IVD, PEAR1, ZNF878, BCL2L15, YME1L1, RBM28, ABRACL, TSPYL1, SMCR8, TMEM41B, PDLIM3, SLC16A1, GLTP, RABGAP1L, PDF, NUMBL, DARS1, GATAD1, PARP2, TAF8, PSMB2, LMOD3, KIF3A, KLB, SH3BP2,
ZNF793, PAFAH1B2, SRRD, NDUFA7, OSTF1, KPNA6, NOL4, NUP62, TLR6, OR7D2, IPO9, ZNF285, CACNG8, ZNF573, CD3D, GAN, TRPM6, NEK8, ATP5F1A, HAUS2, PLA2G4A, NFKBID, CCN6, OGFRL1, ATP1A2,
ERVMER34-1, WT1, MINDY2, IFNAR1, R3HDM2, SGPL1, TOMM40, CORO2A, APAF1, ZNF786, AVL9, FAM153B, GINM1, RRP36, TMEM120B, UTP6, BORCS7, MIOX, MAN2A2, HARBI1, ZFYVE9, NPHP3, FPR1, EMP2, TRIM65,
DENND6A, LRPAP1, KIF1B, FANCF, POLR1B, CYCS, MYCBP, ARPC2, MYADM, SGTB, APOL2, SHE, LZIC, ABL2, POU2F3, DNAJC3, DSN1, GREB1, OCLN, DDX19B, YIPF4, GMEB1, WDR91, C22orf39, EXOG,
PRR13, IDE, SGSM1, TMEM170B, ZNF101, RBBP4, CARHSP1, ATP6V0A2, NETO2, HYCC2, ATXN3, SPINDOC, TTPAL, DNPEP, MYO6, CWF19L1, TIRAP, TRMT10C, SLC25A34, WDR5B, TMIGD2, POLR3A, PCBD2, MED16, GJD3,
KLHL21, CASTOR2, EIF4E, UGDH, RCAN3, EMC3, UQCRB, HECTD3, NOL9, TRUB2, GPR156, SPPL3

Weak evidence from HITS-CLIP, PMID 27418678 (8):
- SPTLC2 (serine palmitoyltransferase long chain base subunit 2)
- ATAD3C (ATPase family AAA domain containing 3C)
- SIT1 (signaling threshold regulating transmembrane adaptor 1)
- GFPT1 (glutamine--fructose-6-phosphate transaminase 1)
- PTPN2 (protein tyrosine phosphatase non-receptor type 2)
- RPL14 (ribosomal protein L14)
- SSTR2 (somatostatin receptor 2)
- MAGT1 (magnesium transporter 1)

Weak evidence from HITS-CLIP, PMID 28735896 (1):
CEACAM19

Weak evidence from PAR-CLIP, PMID 20371350 (9):
- CBS (cystathionine beta-synthase)
- CBX6 (chromobox 6)
- EFHC1 (EF-hand domain containing 1)
- H3-3B (H3.3 histone B)
- NARS1 (asparaginyl-tRNA synthetase 1)
- RPP14 (ribonuclease P/MRP subunit p14)
- TOB2 (transducer of ERBB2, 2)
- ZNF28 (zinc finger protein 28)
- ZNF35 (zinc finger protein 35)

Weak evidence from PAR-CLIP, PMID 21572407 (4):
ANXA5, HACD4, MAVS, TJAP1

Weak evidence from PAR-CLIP, PMID 22012620 (9):
- DPP8 (dipeptidyl peptidase 8)
- BTBD1 (BTB domain containing 1)
- TTC22 (tetratricopeptide repeat domain 22)
- SCN1B (sodium voltage-gated channel beta subunit 1)
- RAB15 (RAB15, member RAS oncogene family)
- ZNF329 (zinc finger protein 329)
- PRIM1 (DNA primase subunit 1)
- FANCA (FA complementation group A)
- TMF1 (TATA element modulatory factor 1)

Weak evidence from PAR-CLIP, PMID 22291592 (1):
RPS6KA2

Weak evidence from PAR-CLIP, PMID 23446348 (28):
ACTG1 ALG1 ANKRD52 CSNK1E DBT DEGS1 DMXL1 DNASE2 FBXL13 IRAK3 ITPRIPL2 MANEAL MSRB1 ORAI2 PEX26 PRKN PTGR2 RBM4B SAMD8 SLC38A7 SLC4A1 SLU7 TMEM154 TRMO UBXN2A
ZKSCAN4 ZNF354B ZNF584

Weak evidence from PAR-CLIP, PMID 23592263 (28):
LRG1, RRM2, CRTC2, BAZ2A, JUND, UBTF, ABHD14B, PPARA, BBC3, TRIB1, SEPTIN8, CREBRF, UCK2, SIN3B, POTEM, POTEG, PPM1F, DDIT4, GBA2, PEBP1, RBFOX2, SLC35H1, MRRF, SLC38A9, CA6,
SEMA3F, CHAC1, STRN4

Weak evidence from PAR-CLIP, PMID 23708386 (1):
- RTN2 (reticulon 2)

Weak evidence from PAR-CLIP, PMID 24398324 (1):
- HSPB8 (heat shock protein family B (small) member 8)

Weak evidence from PAR-CLIP, PMID 26701625 (22):
- ARHGDIA (Rho GDP dissociation inhibitor alpha)
- AURKA (aurora kinase A)
- CEP170B (centrosomal protein 170B)
- CTXN1 (cortexin 1)
- EPN2 (epsin 2)
- KIF21B (kinesin family member 21B)
- LMNB2 (lamin B2)
- LYPLA2 (lysophospholipase 2)
- MRPL34 (mitochondrial ribosomal protein L34)
- NCKAP5L (NCK associated protein 5 like)
- NIBAN2 (niban apoptosis regulator 2)
- NPLOC4 (NPL4 homolog, ubiquitin recognition factor)
- PIK3R1 (phosphoinositide-3-kinase regulatory subunit 1)
- RUSF1 (RUS family member 1)
- SBK1 (SH3 domain binding kinase 1)
- SLC7A5 (solute carrier family 7 member 5)
- TBL3 (transducin beta like 3)
- TEX261 (testis expressed 261)
- TNPO2 (transportin 2)
- TRIM28 (tripartite motif containing 28)
- ZBTB37 (zinc finger and BTB domain containing 37)
- ZNF787 (zinc finger protein 787)

Weak evidence from PAR-CLIP, PMID 27292025 (9):
- COTL1 (coactosin like F-actin binding protein 1)
- PHETA1 (PH domain containing endocytic trafficking adaptor 1)
- FLCN (folliculin)
- SURF4 (surfeit 4)
- PROSER3 (proline and serine rich 3)
- CELF3 (CUGBP Elav-like family member 3)
- RETSAT (retinol saturase)
- GRK4 (G protein-coupled receptor kinase 4)
- WDR76 (WD repeat domain 76)

microRNA: hsa-miR-4755-3p
